Working hypothesis
Cancer Cells Expressing Oncogenic Rat Sarcoma Show Drug-Addiction Toward Epidermal Growth Factor Receptor Antibodies Mediated by Sustained MAPK Signaling. Joseph Tintelnot, et al. Front Oncol. 2019;9:1559. PMC6985072, F6

Schematic overview of working hypothesis. Strong ligand-mediated pathway activation of RAS mutated cells attenuates cellular growth and proliferation via RAS-isoform mediated negative feedback inhibition (left graphics). Cetuximab is able to limit ligand-receptor interaction and thereby prevents feedback inhibition on oncogenic RAS resulting in enhanced cellular growth and proliferation (right graphics).

Automatic matches of the figure's words to Homo sapiens gene names (unchecked): EGF, EGFR, FRK
Automatic matches of the figure's words to Mus musculus gene names (unchecked): Egf, Egfr, ras, gp, Frk
